# Marseillevirus putative flap endonuclease
KEGG ortholog K27523

Functional classification
  KEGG Orthology (KO) > Not Included in Pathway or Brite > Unclassified: genetic information processing > Viral proteins
